MNXR184226: membrane-type matrix metalloproteinase-1

Reaction: Peptides-holder (MNXM1091371) + a procollagenase (MNXM78109) = Collagenase (MNXM16815) + H2O (WATER)
Not balanced or not checked.
Compounds:
- Peptides-holder (MNXM1091371; seedM:cpd36163), C2H3NO2*2, charge 0, SMILES [*][NH2+][C@@H]([*])C(=O)[O-]
- a procollagenase (MNXM78109; metacycM:Procollagenases)
- Collagenase (MNXM16815; keggC:C00816)
- H2O (WATER; mnx:WATER), H2O, charge 0, SMILES [H]O[H]
EC numbers: 3.4.24.80 (membrane-type matrix metalloproteinase-1)

The same reaction in each source database:
- ModelSEED rxn41742: H2O + Collagenases = Procollagenases + Peptides-holder
